Type: small molecule
Organism: Homo sapiens

Targets:
[this small molecule] up-regulates the activity of CYSLTR1 by chemical activation. PMID 31160049
[this small molecule] up-regulates the activity of CYSLTR2 by chemical activation. PMID 31160049

Regulator: leukotriene D4(1-)
Identifier: CHEBI:63166